KISS1R: innate immunity interactions
Curated in InnateDB. Organism: Homo sapiens.

KISS1R interacts with EGR1 (physical association; KISS1R dna). chromatin immunoprecipitation assay, prostate cancer cell line, PMID 19032775